chloropropylate
Homo sapiens, Comparative Toxicogenomics Database, MeSH C004663

Chloropropylate results in increased activity of protein:
- ESR1, ESR2 (PMID 15064155)

Interactions in context:
- Dihydrotestosterone inhibits the reaction [chloropropylate results in increased activity of AR protein] (PMID 15064155)
- chloropropylate binds to and results in increased activity of NR1I2 protein (PMID 21115097)
